Reaction: L-Asparagine_biomass (MNXM527736) + tRNAAsn (MNXM90665) = Asn-tRNA(Asn) (MNXM741178)
Not balanced or not checked.
Compounds:
- L-Asparagine_biomass (MNXM527736; seedM:cpd29801)
- tRNAAsn (MNXM90665; metacycM:ASN-tRNAs), C28H34N11O21P3*, charge -3, SMILES [*]OP(=O)([O-])OC[C@H]1O[C@@H](N2C=CC(N)=NC2=O)[C@H](O)[C@@H]1OP(=O)([O-])OC[C@H]1O[C@@H](N2C=CC(N)=NC2=O)[C@H](O)[C@@H]1OP(=O)([O-])OC[C@H]1O[C@@H](N2C=NC3=C(N)N=CN=C32)[C@H](O)[C@@H]1O
- Asn-tRNA(Asn) (MNXM741178; seedM:cpd12313)

The same reaction in each source database:
- ModelSEED: Asn-tRNA(Asn) = tRNA(Asn) + L-Asparagine_biomass

Names: R_Bc25

Source identifiers: ModelSEED rxn31132
MetaNetX MNXR179672
